Pentose phosphate pathway in Vibrio vulnificus (strain CMCP6)

Class: Carbohydrate degradation

Member: Transketolase 1, gene tkt1 (VV1_1537), UniProt Q8DCA2, EC 2.2.1.1
  D-sedoheptulose 7-phosphate + D-glyceraldehyde 3-phosphate = aldehydo-D-ribose 5-phosphate + D-xylulose 5-phosphate [RHEA:10508]
  Cofactors: Mg(2+), Ca(2+), Mn(2+), Co(2+), thiamine diphosphate
  Evidence for the pathway: curator inference
Member: Transketolase 2, gene tkt2 (VV2_0553), UniProt Q8D6H8, EC 2.2.1.1
  D-sedoheptulose 7-phosphate + D-glyceraldehyde 3-phosphate = aldehydo-D-ribose 5-phosphate + D-xylulose 5-phosphate [RHEA:10508]
  Cofactors: Mg(2+), Ca(2+), Mn(2+), Co(2+), thiamine diphosphate
  Evidence for the pathway: curator inference

Sub-pathway: D-ribose 5-phosphate from D-ribulose 5-phosphate (non-oxidative stage)
Step 1 of 1: Ribose-5-phosphate isomerase A, gene rpiA (VV1_1547), UniProt Q8DC93, EC 5.3.1.6
  aldehydo-D-ribose 5-phosphate = D-ribulose 5-phosphate [RHEA:14657]
  Function: Catalyzes the reversible conversion of ribose-5-phosphate to ribulose 5-phosphate.
  Evidence for the pathway: by sequence model

Sub-pathway: D-glyceraldehyde 3-phosphate and beta-D-fructose 6-phosphate from D-ribose 5-phosphate and D-xylulose 5-phosphate (non-oxidative stage)
Step 2 of 3: Transaldolase, gene tal (VV2_0552), UniProt Q8D6H9, EC 2.2.1.2
  D-sedoheptulose 7-phosphate + D-glyceraldehyde 3-phosphate = D-erythrose 4-phosphate + beta-D-fructose 6-phosphate [RHEA:17053]
  Location: Cytoplasm
  Function: Transaldolase involved in the non-oxidative phase in the pentose phosphate pathway. Catalyzes the reversible conversion of sedoheptulose-7-phosphate and D-glyceraldehyde 3-phosphate into erythrose-4-phosphate and beta-D-fructose 6-phosphate. Transaldolase is important for the balance of metabolites in the pentose-phosphate pathway.
  Evidence for the pathway: by sequence model
